One subsystem of Koduru2022 - Lactobacillus casei LC5 (BioModels MODEL2210190003), a genome-scale metabolic model of Lacticaseibacillus casei: 24 reactions and 25 genes.

reaction | equation | compartment | EC | gene rule | PMID
Alanyl-tRNA synthetase | L-Alanine + ATP + tRNA(Ala) -> L-Alanyl-tRNA(Ala) + AMP + H+ + Diphosphate | cytosol | 6.1.1.7 | COBRAProtein89 [BGL52_RS03620] | -
Arginyl-tRNA synthetase | L-Arginine + ATP + tRNA(Arg) -> AMP + L-Arginyl-tRNA(Arg) + H+ + Diphosphate | cytosol | 6.1.1.19 | COBRAProtein98 [BGL52_RS08975] | -
Asparaginyl-tRNA synthetase | L-Asparagine + ATP + tRNA(Asn) -> AMP + L-Asparaginyl-tRNA(Asn) + H+ + Diphosphate | cytosol | 6.1.1.22 | COBRAProtein103 [BGL52_RS07730] | -
Aspartyl-tRNA synthetase | L-Aspartate + ATP + tRNA(Asp) -> AMP + L-Aspartyl-tRNA(Asp) + H+ + Diphosphate | cytosol | 6.1.1.12 | COBRAProtein110 [BGL52_RS07915] | -
aspartyl-tRNAAsn amidotransferase | L-Aspartyl-tRNA(Asp) + ATP + L-Glutamine + H2O -> ADP + L-Asparaginyl-tRNA(Asn) + L-Glutamate + Phosphate | cytosol | 6.3.5.4 | COBRAProtein273 [BGL52_RS05320] and COBRAProtein274 [BGL52_RS05325] and COBRAProtein272 [BGL52_RS05315] and COBRAProtein100 [BGL52_RS11280] | -
glutamyl-tRNA(Gln):L-glutamine amido-ligase (ADP-forming) | ATP + L-Glutamine + L-Glutamyl-tRNA(Glu) + H2O <-> ADP + L-Glutaminyl-tRNA(Gln) + L-Glutamate + H+ + Phosphate | cytosol | 6.3.5.7 | COBRAProtein273 [BGL52_RS05320] and COBRAProtein274 [BGL52_RS05325] and COBRAProtein272 [BGL52_RS05315] | -
Glutamyl-tRNA synthetase | ATP + L-Glutamate + tRNA (Glu) -> AMP + L-Glutamyl-tRNA(Glu) + H+ + Diphosphate | cytosol | 6.1.1.17 | COBRAProtein284 [BGL52_RS11810] | -
Glutamyl tRNA(gln) synthetase | ATP + L-Glutamate + tRNA(Gln) -> AMP + glutamine tRNA charged with glutamate + H+ + Diphosphate | cytosol | 6.1.1.17 | COBRAProtein284 [BGL52_RS11810] | -
Glutaminyl-tRNA synthetase | ATP + glutamine tRNA charged with glutamate + Ammonium -> AMP + L-Glutaminyl-tRNA(Gln) + H+ + Diphosphate | cytosol | 6.1.1.18 | COBRAProtein273 [BGL52_RS05320] and COBRAProtein274 [BGL52_RS05325] and COBRAProtein272 [BGL52_RS05315] | -
Cysteinyl-tRNA synthetase | ATP + L-Cysteine + tRNA(Cys) -> AMP + L-Cysteinyl-tRNA(Cys) + H+ + Diphosphate | cytosol | 6.1.1.16 | COBRAProtein151 [BGL52_RS11795] | -
Glycyl-tRNA synthetase | ATP + Glycine + tRNA(Gly) -> AMP + Glycyl-tRNA(Gly) + H+ + Diphosphate | cytosol | 6.1.1.14 | COBRAProtein292 [BGL52_RS07825] and COBRAProtein293 [BGL52_RS07830] | -
Histidyl-tRNA synthetase | ATP + L-Histidine + tRNA(His) -> AMP + H+ + L-Histidyl-tRNA(His) + Diphosphate | cytosol | 6.1.1.21 | COBRAProtein315 [BGL52_RS07920] | -
Isoleucyl-tRNA synthetase | ATP + L-Isoleucine + tRNA(Ile) -> AMP + H+ + L-Isoleucyl-tRNA(Ile) + Diphosphate | cytosol | 6.1.1.5 | COBRAProtein327 [BGL52_RS06725] | -
Leucyl-tRNA synthetase | ATP + L-Leucine + tRNA(Leu) -> AMP + H+ + L-Leucyl-tRNA(Leu) + Diphosphate | cytosol | 6.1.1.4 | COBRAProtein339 [BGL52_RS04485] | -
Lysyl-tRNA synthetase | ATP + L-Lysine + tRNA(Lys) -> AMP + H+ + L-Lysine-tRNA (Lys) + Diphosphate | cytosol | 6.1.1.6 | COBRAProtein342 [BGL52_RS12955] | -
Methionyl-tRNA synthetase | ATP + L-Methionine + tRNA(Met) -> AMP + H+ + L-Methionyl-tRNA (Met) + Diphosphate | cytosol | 6.1.1.10 | COBRAProtein360 [BGL52_RS13310] | -
Phenylalanyl-tRNA synthetase | ATP + L-Phenylalanine + tRNA(Phe) -> AMP + H+ + L-Phenylalanyl-tRNA(Phe) + Diphosphate | cytosol | 6.1.1.20 | COBRAProtein424 [BGL52_RS08640] and COBRAProtein423 [BGL52_RS08635] | -
Prolyl-tRNA synthetase | ATP + L-Proline + tRNA(Pro) -> AMP + H+ + Diphosphate + L-Prolyl-tRNA(Pro) | cytosol | 6.1.1.15 | COBRAProtein449 [BGL52_RS08155] | -
Seryl-tRNA synthetase | ATP + L-Serine + tRNA(Ser) -> AMP + H+ + Diphosphate + L-Seryl-tRNA(Ser) | cytosol | 6.1.1.11 | COBRAProtein488 [BGL52_RS09515] | -
Threonyl-tRNA synthetase | ATP + L-Threonine + tRNA(Thr) -> AMP + H+ + Diphosphate + L-Threonyl-tRNA(Thr) | cytosol | 6.1.1.3 | COBRAProtein497 [BGL52_RS08810] | -
Tryptophanyl-tRNA synthetase | ATP + tRNA(Trp) + L-Tryptophan -> AMP + H+ + Diphosphate + L-Tryptophanyl-tRNA(Trp) | cytosol | 6.1.1.2 | COBRAProtein506 [BGL52_RS13420] | -
Tyrosyl-tRNA synthetase | ATP + tRNA(Tyr) + L-Tyrosine -> AMP + H+ + Diphosphate + L-Tyrosyl-tRNA(Tyr) | cytosol | 6.1.1.1 | COBRAProtein507 [BGL52_RS10170] | -
Valyl-tRNA synthetase | ATP + tRNA(Val) + L-Valine -> AMP + H+ + Diphosphate + L-Valyl-tRNA(Val) | cytosol | 6.1.1.9 | COBRAProtein527 [BGL52_RS06570] | -
Seryl-tRNA synthetase (selenocystein) | ATP + L-Serine + TRNA(SeCys) -> AMP + Diphosphate + L-Seryl-tRNA(Sec) | cytosol | 6.1.1.11 | COBRAProtein488 [BGL52_RS09515] | -

Genes: COBRAProtein89, COBRAProtein98, COBRAProtein103, COBRAProtein110, COBRAProtein151, COBRAProtein273, COBRAProtein274, COBRAProtein272, COBRAProtein284, COBRAProtein292, COBRAProtein293, COBRAProtein315, COBRAProtein327, COBRAProtein339, COBRAProtein342, COBRAProtein360, COBRAProtein424, COBRAProtein423, COBRAProtein449, COBRAProtein488, COBRAProtein497, COBRAProtein506, COBRAProtein507, COBRAProtein527, COBRAProtein100

Subsystem: Aminoacyl-tRNA biosynthesis